iCHOv1_DG44: Folate Metabolism
Organism: Cricetulus griseus
34 reactions and 20 genes.
The model file names no subsystems; reactions are grouped by the subsystem or pathway that their identifiers have in BiGG, VMH, KEGG or MetaCyc, so a group may be only a fragment of its pathway.

- Glycolaldehyde + H2O + Nicotinamide adenine dinucleotide => Glycolate + 2 H+ + Nicotinamide adenine dinucleotide - reduced in the cytosol. Glycolaldehyde dehydrogenase (EC 1.2.1.21), encoded by Aldh1a3 or LOC100755596 or LOC100761706 or LOC100768654 or LOC100757658 or LOC100757371 or LOC100768367 or Aldh7a1 or Aldh9a1 or Aldh3b2 or Aldh1a2 or LOC100756470 or Aldh8a1. Rhea 20004, 20002; KEGG R01333; MetaNetX MNXR100060.
- 5-Formyltetrahydrofolate + ATP => ADP + 5,10-Methenyltetrahydrofolate + Phosphate in the cytosol. 5 formethyltetrahydrofolate cyclo ligase (EC 6.3.3.2), encoded by Mthfs. Rhea 10488, 10491; KEGG R02301; MetaNetX MNXR99668.
- H2O + 5,10-Methenyltetrahydrofolate <=> 10-Formyltetrahydrofolate + H+ in the cytosol. Methenyltetrahydrofolate cyclohydrolase (EC 3.5.4.9, 1.5.1.15), encoded by Mthfd1. Rhea 23701, 23700; KEGG R01655; MetaNetX MNXR101748.
- 10-Formyltetrahydrofolate + 4 ATP + 4 L-Glutamate => 10-formyltetrahydrofolate-[Glu](5) + 4 ADP + 4 H+ + 4 Phosphate in the cytosol. Folylpolyglutamate synthetase (10fthf), encoded by Fpgs. MetaNetX MNXR99630.
- 10-formyltetrahydrofolate-[Glu](5) + ATP + L-Glutamate => 10-formyltetrahydrofolate-[Glu](6) + ADP + H+ + Phosphate in the cytosol. Folylpolyglutamate synthetase (10fthf), encoded by Fpgs. MetaNetX MNXR99631.
- 10-formyltetrahydrofolate-[Glu](6) + ATP + L-Glutamate => 10-formyltetrahydrofolate-[Glu](7) + ADP + H+ + Phosphate in the cytosol. Folylpolyglutamate synthetase (10fthf), encoded by Fpgs. MetaNetX MNXR99632.
- 5,10-Methylenetetrahydrofolate + Nicotinamide adenine dinucleotide phosphate <=> 5,10-Methenyltetrahydrofolate + Nicotinamide adenine dinucleotide phosphate - reduced in the mitochondria. Methylenetetrahydrofolate dehydrogenase  NADP   mitochondrial (EC 1.5.1.5), encoded by Mthfd1l or Mthfd2. Rhea 22814, 22813; KEGG R01220; MetaNetX MNXR101749.
- H2O + 5,10-Methenyltetrahydrofolate <=> 10-Formyltetrahydrofolate + H+ in the mitochondria. Methenyltetrahydrifikate cyclohydrolase  mitochondrial (EC 3.5.4.9, 1.5.1.15), encoded by Mthfd2 or Mthfd1l or LOC100760811. Rhea 23701, 23700; KEGG R01655; MetaNetX MNXR101748.
- 10-Formyltetrahydrofolate + 4 ATP + 4 L-Glutamate => 10-formyltetrahydrofolate-[Glu](5) + 4 ADP + 4 H+ + 4 Phosphate in the mitochondria. Folylpolyglutamate synthetase (10fthf), mitochondrial, encoded by Fpgs. MetaNetX MNXR99630.
- 10-formyltetrahydrofolate-[Glu](5) + ATP + L-Glutamate => 10-formyltetrahydrofolate-[Glu](6) + ADP + H+ + Phosphate in the mitochondria. Folylpolyglutamate synthetase (10fthf), mitochondrial, encoded by Fpgs. MetaNetX MNXR99631.
- 10-formyltetrahydrofolate-[Glu](6) + ATP + L-Glutamate => 10-formyltetrahydrofolate-[Glu](7) + ADP + H+ + Phosphate in the mitochondria. Folylpolyglutamate synthetase (10fthf), mitochondrial, encoded by Fpgs. MetaNetX MNXR99632.
- H2O + 5,10-Methenyltetrahydrofolate => 5-Formyltetrahydrofolate + H+ in the mitochondria. Tetrahydrofolate aminomethyltransferase  mitochondrial (EC 2.1.2.10), no gene assigned. Rhea 34770, 34769; KEGG R02300; MetaNetX MNXR99614.
- 5-Formyltetrahydrofolate + ATP => ADP + 5,10-Methenyltetrahydrofolate + Phosphate in the mitochondria. 5 formethyltetrahydrofolate cyclo ligase  mitochondrial (EC 6.3.3.2), no gene assigned. Rhea 10488, 10491; KEGG R02301; MetaNetX MNXR99668.
- 2 H+ + 5,10-Methylenetetrahydrofolate + Nicotinamide adenine dinucleotide - reduced <=> 5-Methyltetrahydrofolate + Nicotinamide adenine dinucleotide in the cytosol. 5,10-methylenetetrahydrofolate reductase (NADH) (EC 1.5.1.20), no gene assigned. Rhea 19822, 19823; KEGG R07168; MetaNetX MNXR101751.
- 5-Formiminotetrahydrofolate + 2 H+ => 5,10-Methenyltetrahydrofolate + Ammonium in the cytosol. Formimidoyltransferase cyclodeaminase reversible (EC 4.3.1.4), encoded by Ftcd. Rhea 22737, 22736; KEGG R02302; MetaNetX MNXR99667.
- 7,8-Dihydrofolate + Nicotinamide adenine dinucleotide <=> Folate + Nicotinamide adenine dinucleotide - reduced in the cytosol. Dihydrofolate:NAD+ oxidoreductase Folate biosynthesis EC:1.5.1.3, no gene assigned. KEGG R02235; MetaNetX MNXR97399.
- Folate + Nicotinamide adenine dinucleotide phosphate - reduced => 7,8-Dihydrofolate + Nicotinamide adenine dinucleotide phosphate in the mitochondria. Dihydrofolate:NADP+ oxidoreductase One carbon pool by folate / Folate biosynthesis EC:1.5.1.3, no gene assigned. Rhea 31104, 31103; KEGG R02236; MetaNetX MNXR97400.
- 4 ATP + 7,8-Dihydrofolate + 4 L-Glutamate => Pentaglutamyl folate (DHF) + 4 ADP + 4 H+ + 4 Phosphate in the mitochondria. Folylpolyglutamate synthetase (DHF), mitochondrial, encoded by Fpgs. MetaNetX MNXR99627.
- Pentaglutamyl folate (DHF) + ATP + L-Glutamate => Haxglutamyl folate (DHF) + ADP + H+ + Phosphate in the mitochondria. Folylpolyglutamate  synthetase (DHF), mitochondrial, encoded by Fpgs. MetaNetX MNXR99628.
- Haxglutamyl folate (DHF) + ATP + L-Glutamate => Heptaglutamyl folate (DHF) + ADP + H+ + Phosphate in the mitochondria. Folylpolyglutamate synthetase (DHF), mitochondrial, encoded by Fpgs. MetaNetX MNXR99629.
- 7,8-Dihydrofolate + H+ + Nicotinamide adenine dinucleotide phosphate - reduced => Nicotinamide adenine dinucleotide phosphate + 5,6,7,8-Tetrahydrofolate in the mitochondria. Dihydrofolate reductase  mitochondrial (EC 1.5.1.3), no gene assigned. Rhea 15010, 15009; KEGG R00939; MetaNetX MNXR97401.
- ATP + Formate + 5,6,7,8-Tetrahydrofolate => 10-Formyltetrahydrofolate + ADP + Phosphate in the mitochondria. Formate tetrahydrofolate ligase  mitochondrial irreversible (EC 6.3.4.3), encoded by Mthfd1l. Rhea 20221, 20223; KEGG R00943; MetaNetX MNXR99672.
- 4 ATP + 4 L-Glutamate + 5,6,7,8-Tetrahydrofolate => Pentaglutamyl folate (THF) + 4 ADP + 4 H+ + 4 Phosphate in the mitochondria. Folylpolyglutamate synthetase, mitochondrial, encoded by Fpgs. MetaNetX MNXR99624.
- Pentaglutamyl folate (THF) + ATP + L-Glutamate => Hexaglutamyl folate (THF) + ADP + H+ + Phosphate in the mitochondria. Folylpolyglutamate synthetase, mitochondrial, encoded by Fpgs. MetaNetX MNXR99625.
- Hexaglutamyl folate (THF) + ATP + L-Glutamate => Heptaglutamyl folate (THF) + ADP + H+ + Phosphate in the mitochondria. Folylpolyglutamate synthetase, mitochondrial, encoded by Fpgs. MetaNetX MNXR99626.
- Pentaglutamyl folate (THF) + ATP + L-Glutamate => Hexaglutamyl folate (THF) + ADP + H+ + Phosphate in the cytosol. Folylpolyglutamate synthetase, encoded by Fpgs. MetaNetX MNXR99625.
- Hexaglutamyl folate (THF) + ATP + L-Glutamate => Heptaglutamyl folate (THF) + ADP + H+ + Phosphate in the cytosol. Folylpolyglutamate synthetase, encoded by Fpgs. MetaNetX MNXR99626.
- Pentaglutamyl folate (DHF) + ATP + L-Glutamate => Haxglutamyl folate (DHF) + ADP + H+ + Phosphate in the cytosol. Folylpolyglutamate  synthetase (DHF), encoded by Fpgs. MetaNetX MNXR99628.
- Haxglutamyl folate (DHF) + ATP + L-Glutamate => Heptaglutamyl folate (DHF) + ADP + H+ + Phosphate in the cytosol. Folylpolyglutamate synthetase (DHF), encoded by Fpgs. MetaNetX MNXR99629.
- ATP + Formate + 5,6,7,8-Tetrahydrofolate => 10-Formyltetrahydrofolate + ADP + Phosphate in the cytosol. Formate-tetrahydrofolate ligase (EC 6.3.4.3), encoded by Mthfd1. Rhea 20221, 20223; KEGG R00943; MetaNetX MNXR99672.
- 4 ATP + 4 L-Glutamate + 5,6,7,8-Tetrahydrofolate => Pentaglutamyl folate (THF) + 4 ADP + 4 H+ + 4 Phosphate in the cytosol. Folylpolyglutamate synthetase, encoded by Fpgs. MetaNetX MNXR99624.
- 4 ATP + 7,8-Dihydrofolate + 4 L-Glutamate => Pentaglutamyl folate (DHF) + 4 ADP + 4 H+ + 4 Phosphate in the cytosol. Folylpolyglutamate synthetase (DHF), encoded by Fpgs. MetaNetX MNXR99627.
- 6 ATP + 6 L-Glutamate + 6 H2O + 5,6,7,8-Tetrahydrofolate => THF-hexaglutamate + 6 ADP + 6 Phosphate in the cytosol. Folylpolyglutamyl synthetase EC:6.3.2.17, no gene assigned. MetaNetX MNXR105464.
- THF-hexaglutamate => 6 L-Glutamate + 5,6,7,8-Tetrahydrofolate in the cytosol. Gamma-glutamyl hydrolase EC:3.4.19.9, no gene assigned. MetaNetX MNXR105465.